# hsa-miR-575

Organism: Homo sapiens
Source: miRTarBase
Content: experimentally tested microRNA to target interactions; genes are those of the organism named

Repressed targets with strong evidence (2):
- BRCA1 (BRCA1 DNA repair associated): Luciferase reporter assay, Western blotting, Immunofluorescence, qRT-PCR; PMID 32929377
- CDKN1B (cyclin dependent kinase inhibitor 1B): Luciferase reporter assay, Western blotting, qRT-PCR; PMID 32929377

Weak evidence from HITS-CLIP, PMID 19536157 (7):
- SMG1 (SMG1 nonsense mediated mRNA decay associated PI3K related kinase)
- BBX (BBX high mobility group box domain containing)
- CHCHD4 (coiled-coil-helix-coiled-coil-helix domain containing 4)
- ATP2A2 (ATPase sarcoplasmic/endoplasmic reticulum Ca2+ transporting 2)
- SLC43A1 (solute carrier family 43 member 1)
- MED28 (mediator complex subunit 28)
- XPNPEP3 (X-prolyl aminopeptidase 3)

Weak evidence from HITS-CLIP, PMID 21572407 (2):
SIRAL2, LIX1L

Weak evidence from HITS-CLIP, PMID 22927820 (1):
MKLN1

Weak evidence from HITS-CLIP, PMID 23313552 (17):
- IFNLR1 (interferon lambda receptor 1)
- QPCTL (glutaminyl-peptide cyclotransferase like)
- ZNF516 (zinc finger protein 516)
- MYO10 (myosin X)
- LSG1 (large 60S subunit nuclear export GTPase 1)
- DCTN3 (dynactin subunit 3)
- SMU1 (SMU1 DNA replication regulator and spliceosomal factor)
- FAM234B (family with sequence similarity 234 member B)
- MXD1 (MAX dimerization protein 1)
- OTUD5 (OTU deubiquitinase 5)
- PTCD2 (pentatricopeptide repeat domain 2)
- MEAF6 (MYST/Esa1 associated factor 6)
- RDH10 (retinol dehydrogenase 10)
- SMIM12 (small integral membrane protein 12)
- DCAF16 (DDB1 and CUL4 associated factor 16)
- CD300LG (CD300 molecule like family member g)
- DUSP2 (dual specificity phosphatase 2)

Weak evidence from HITS-CLIP, PMID 23706177 (1):
BLOC1S3

Weak evidence from HITS-CLIP, PMID 23824327 (24):
API5, BRMS1L, C20orf144, CCDC69, CCS, DNAAF10, ICA1L, KIF1C, KIR3DX1, KREMEN1, MSRB3, MYOZ2, PRKX, RAD51, SLC25A32, SLC71A1, SNRNP48, TIMM29, UBN2, UEVLD, USP1, XIAP, ZNF556, ZNF677

Weak evidence from HITS-CLIP, PMID 27418678 (2):
ZNF584, ABHD5

Weak evidence from HITS-CLIP, PMID 28735896 (1):
GDF5-AS1

Weak evidence from Microarray, PMID 22995316 (2):
CDC45 NCAPG

Weak evidence from PAR-CLIP, HITS-CLIP, PMID 21572407 (1):
SOWAHC

Weak evidence from PAR-CLIP, PMID 20371350 (6):
ZNF680, NOLC1, CMTM4, ALG14, GRWD1, ZRANB3

Weak evidence from PAR-CLIP, PMID 21572407 (4):
- CLPP (caseinolytic mitochondrial matrix peptidase proteolytic subunit)
- MAVS (mitochondrial antiviral signaling protein)
- SZRD1 (SUZ RNA binding domain containing 1)
- WIPI2 (WD repeat domain, phosphoinositide interacting 2)

Weak evidence from PAR-CLIP, PMID 22012620 (6):
- PPP1R3B (protein phosphatase 1 regulatory subunit 3B)
- RBM23 (RNA binding motif protein 23)
- TTC22 (tetratricopeptide repeat domain 22)
- AKNA (AT-hook transcription factor)
- ZNF329 (zinc finger protein 329)
- POLD3 (DNA polymerase delta 3, accessory subunit)

Weak evidence from PAR-CLIP, PMID 22100165 (2):
- SNRPD3 (small nuclear ribonucleoprotein D3 polypeptide)
- ZC3H12A (zinc finger CCCH-type containing 12A)

Weak evidence from PAR-CLIP, PMID 22291592 (2):
KCNIP2, NCBP3

Weak evidence from PAR-CLIP, PMID 23446348 (13):
- CHST6 (carbohydrate sulfotransferase 6)
- PITX3 (paired like homeodomain 3)
- ITPRIPL2 (ITPRIP like 2)
- DHX33 (DEAH-box helicase 33)
- TRAF3IP2 (TRAF3 interacting protein 2)
- CRCP (CGRP receptor component)
- SYNPO2L (synaptopodin 2 like)
- DYNAP (dynactin associated protein)
- CNKSR3 (CNKSR family member 3)
- POLR2F (RNA polymerase II, I and III subunit F)
- ORAI2 (ORAI calcium release-activated calcium modulator 2)
- UBXN2A (UBX domain protein 2A)
- SHROOM4 (shroom family member 4)

Weak evidence from PAR-CLIP, PMID 23592263 (19):
KLF6 CCNA2 CNNM4 COX15 SHOC2 TSG101 SNAPIN VPS36 GRK2 ATAD5 RBFOX2 PTPRF MRPS23 LSP1 DGKH MEF2D ZNF212 ABHD14B BCL2L1

Weak evidence from PAR-CLIP, PMID 23708386 (1):
SIK2

Weak evidence from PAR-CLIP, PMID 24398324 (2):
BTG2, PLCG2

Weak evidence from PAR-CLIP, PMID 26701625 (8):
- CCDC9B (coiled-coil domain containing 9B)
- DBN1 (drebrin 1)
- HDAC7 (histone deacetylase 7)
- JADE2 (jade family PHD finger 2)
- REPIN1 (replication initiator 1)
- SNX11 (sorting nexin 11)
- VASP (vasodilator stimulated phosphoprotein)
- ZNF471 (zinc finger protein 471)

Weak evidence from PAR-CLIP, PMID 27292025 (9):
- FAT3 (FAT atypical cadherin 3)
- GRK4 (G protein-coupled receptor kinase 4)
- MED29 (mediator complex subunit 29)
- NEURL1 (neuralized E3 ubiquitin protein ligase 1)
- PGAP1 (post-GPI attachment to proteins inositol deacylase 1)
- RACK1 (receptor for activated C kinase 1)
- SRRD (SRR1 domain containing)
- SURF4 (surfeit 4)
- WDR76 (WD repeat domain 76)
